Pathway: UMP biosynthesis via de novo pathway
Organism: Yersinia pseudotuberculosis serotype O:3 (strain YPIII)

Class: Pyrimidine metabolism

Sub-pathway: (S)-dihydroorotate from bicarbonate
Step 2 of 3: Aspartate carbamoyltransferase catalytic subunit, gene pyrB (YPK_0500), UniProt B1JKJ8, EC 2.1.3.2
  carbamoyl phosphate + L-aspartate = N-carbamoyl-L-aspartate + phosphate + H(+) [RHEA:20013]
  Evidence for the pathway: by sequence model
Step 3 of 3: Dihydroorotase, gene pyrC (YPK_1675), UniProt B1JHH4, EC 3.5.2.3
  (S)-dihydroorotate + H2O = N-carbamoyl-L-aspartate + H(+) [RHEA:24296]
  Cofactors: Zn(2+)
  Evidence for the pathway: by sequence model

Sub-pathway: orotate from (S)-dihydroorotate (quinone route)
Step 1 of 1: Dihydroorotate dehydrogenase (quinone), gene pyrD (YPK_2644), UniProt B1JQS0, EC 1.3.5.2
  (S)-dihydroorotate + a quinone = orotate + a quinol [RHEA:30187]
  Cofactors: FMN
  Location: Cell membrane; Peripheral membrane protein
  Function: Catalyzes the conversion of dihydroorotate to orotate with quinone as electron acceptor.
  Evidence for the pathway: by sequence model

Sub-pathway: UMP from orotate
Step 1 of 2: Orotate phosphoribosyltransferase, gene pyrE (YPK_4159), UniProt B1JQX7, EC 2.4.2.10
  orotidine 5'-phosphate + diphosphate = orotate + 5-phospho-alpha-D-ribose 1-diphosphate [RHEA:10380]
  Cofactors: Mg(2+)
  Function: Catalyzes the transfer of a ribosyl phosphate group from 5-phosphoribose 1-diphosphate to orotate, leading to the formation of orotidine monophosphate (OMP).
  Evidence for the pathway: by sequence model
Step 2 of 2: Orotidine 5'-phosphate decarboxylase, gene pyrF (YPK_2024), UniProt B1JKQ0, EC 4.1.1.23
  orotidine 5'-phosphate + H(+) = UMP + CO2 [RHEA:11596]
  Function: Catalyzes the decarboxylation of orotidine 5'-monophosphate (OMP) to uridine 5'-monophosphate (UMP).
  Evidence for the pathway: by sequence model
